Kinetic measurements of one enzymatic reaction
Arabidopsis thaliana: Nucleotidyltransferases (EC 2.7.7), At5g18200 (Q9FK51). Source: Structure and mechanism of an ADP-glucose phosphorylase from Arabidopsis thaliana (PMID 16519510).
  forward direction; rate law Ping Pong Bi Bi; recombinant; pH 8.5, 25 °C; concentration(ADP alpha-D-glucoside) 2e-07 to 7e-06 M, kcat 2.7 ± 0.4 s^-1, concentration(Phosphate) 5e-06 to 6e-05 M, Km(ADP alpha-D-glucoside) 6.9e-06 ± 1.2e-06 M, concentration(unknown compound) 6.7e-09 M, Km(Phosphate) 9e-05 ± 1.9e-05 M
  forward direction
  forward direction; cofactor Mg2+
  forward direction; recombinant; pH 8.5, 27 °C; concentration(Phosphate) 3.1e-05 M, concentration(unknown compound) 0.025 mg/ml, concentration(ADP alpha-D-glucoside) 2e-05 M, specific enz. activity 4e-06 mol s^-1 g^-1, Km(Phosphate) 1.8e-05 M

Reaction: Phosphate + ADP alpha-D-glucoside <-> ADP + alpha-D-Glucose 1-phosphate (SABIO-RK)
KEGG Reaction: R08515
MetaNetX Reaction: MNXR112058
Rhea Reaction: 47709 47708 47710 47711